A KEGG ortholog group

[Diseases]
Glutaric acidemia (H00178)
Secondary hyperammonemia (H01400)

[Functional classification]
KEGG Orthology (KO) > Brite Hierarchies > Protein families: signaling and cellular processes > Exosome
Exosome > Exosomal proteins > Exosomal proteins of breast cancer cells

This ortholog is electron transfer flavoprotein alpha subunit.
KEGG ortholog K03522
Symbol: fixB, etfA

[Genes in model organisms]
Homo sapiens (human): ETFA
Mus musculus (house mouse): Etfa
Drosophila melanogaster (fruit fly): wal
Caenorhabditis elegans (nematode): F27D4.1
Saccharomyces cerevisiae (budding yeast): AIM45
Arabidopsis thaliana (thale cress): ETFALPHA
Escherichia coli K-12 MG1655: fixB
Bacillus subtilis subsp. subtilis 168: etfA
Rattus norvegicus (rat): Etfa
Danio rerio (zebrafish): etfa
Schizosaccharomyces pombe (fission yeast): etf1
Oryza sativa japonica (Japanese rice): Alpha-ETF
Mycobacterium tuberculosis H37Rv: fixB
Pseudomonas aeruginosa PAO1: etfA, PA5400

[Cross-references]
COG: COG2025
